Scheme of the tetrapyrrole biosynthetic pathway in Chlamydomonas reinhardtii and vascular plants
Chlorophyll-deficient mutants of Chlamydomonas reinhardtii that accumulate magnesium protoporphyrin IX. Linda Meinecke, et al. Plant Mol Biol. 2010 Apr;72(6):643-658. PMC2837180, F1

Scheme of the tetrapyrrole biosynthetic pathway in Chlamydomonas reinhardtii and vascular plants. Shown are the major intermediates and the genes mentioned in the text. Dashed lines indicate multiple steps

Text mining of the figure suggests these Homo sapiens genes: POR
